EC 1.7.2.3: trimethylamine-N-oxide reductase (cytochrome c) (BRENDA) (part 2 of 2)

Ansaldi, M.; Bordi, C.; Lepelletier, M.; Mejean, V. TorC apocytochrome negatively autoregulates the trimethylamine N-oxide (TMAO) reductase operon in Escherichia coli (1999), Mol. Microbiol., 33, 284-295.
Organisms: Escherichia coli
Cofactors: cytochrome c (pentahaem c-type cytochrome)
Inhibitors (-): DTT (inhibits cytochrome c formation)

Mikhaleva, N.I.; Santini, C.; Giordano, G.; Nesmeyanova, M.A.; Wu, L. Requirement for phospholipids of the translocation of the trimethylamine N-oxide reductase through the Tat pathway in Escherichia coli (1999), FEBS Lett., 463, 331-335.
Organisms: Escherichia coli
Localisation: periplasm (the enzyme is translocated across the cytoplasmic membrane into the periplasm in a folded conformation via the Tat pathway, the translocation is dependent on the anionic phospholipids and on lipid polymorphism)

Gon, S.; Patte, J.; Dos Santos, J.; Mejean, V. Reconstitution of the trimethylamine oxide reductase regulatory elements of Shewanella oneidensis in Escherichia coli (2002), J. Bacteriol., 184, 1262-1269.
Organisms: Shewanella oneidensis
Cloning: the trimethylamine N-oxide reductase respiratory system is encoded by the torECAD operon, a three-gene cluster, torSTR, encoding a complex two-component regulatory system is present downstream of the torECAD operon, introduction of the torSTR gene cluster into Escherichia coli shows that this regulatory gene cluster is involved in trimethylamine N-oxide induction of the torE promoter, the torR operator site is required for induction of the tor structural promoter, TorS of Escherichia coli , the trimethylamine N-oxide sensor of Escherichia coli is able to transphosphorylate TorR of Shewanella oneidensis, the trimethylamine N-oxide response regulator of Shewanella oneidensis

Arata, H.; Shimizu, M.; Takamiya, K. Purification and properties of trimethylamine N-oxide reductase from aerobic photosynthetic bacterium Roseobacter denitrificans (1992), J. Biochem., 112, 470-475.
Organisms: Roseobacter denitrificans
Substrates and products: bromate + (ferrocytochrome c)-subunit -> ? + (ferricytochrome c)-subunit; hydroxylamine + (ferrocytochrome c)-subunit -> ? + (ferricytochrome c)-subunit; nicotinic acid N-oxide + (ferrocytochrome c)-subunit + H+ -> nicotinic acid + (ferricytochrome c)-subunit + H2O; picoline N-oxide + (ferrocytochrome c)-subunit + H+ -> picoline + (ferricytochrome c)-subunit + H2O; trimethylamine N-oxide + (ferrocytochrome c)-subunit + H+ -> trimethylamine + (ferricytochrome c)-subunit + H2O (cytochrome c2, cytochrome c552 and methylviologen can serve as electron donors)
Cofactors: heme c
Metals and ions: Molybdenum
KM: 0.006 mM for Trimethylamine N-oxide
Specific activity: 49.5 µmol/min/mg
Subunits: dimer (2 * 90000, SDS-PAGE)
Molecular weight: 90000 Da (2 * 90000, SDS-PAGE); 172000 Da (gel filtration)
Stability: activity is easily lost on dialysis
Storage: -80°C stable for several months

Gon, S.; Giudici-Orticoni, M.T.; Mejean, V.; Iobbi-Nivol, C. Electron transfer and binding of the c-type cytochrome TorC to the trimethylamine N-oxide reductase in Escherichia coli (2001), J. Biol. Chem., 276, 11545-11551.
Organisms: Escherichia coli
Natural substrates and products: trimethylamine N-oxide + (ferrocytochrome c)-subunit + H+ -> trimethylamine + (ferricytochrome c)-subunit + H2O (reaction mechanism)
Cofactors: cytochrome c (c-type cytochrome Tor C is required for electron transfer to terminal enzyme Tor A)

Gon, S.; Jourlin-Castelli, C.; Theraulaz, L.; Mejean, V. An unsuspected autoregulatory pathway involving apocytochrome TorC and sensor TorS in Escherichia coli (2001), Proc. Natl. Acad. Sci. USA, 98, 11615-11620.
Organisms: Escherichia coli
Cofactors: cytochrome c (c-type cytochrome Tor C is required for electron transfer to terminal enzyme Tor A)
Localisation: periplasm

Gon, S.; Patte, J.C.; Mejean, V.; Iobbi-Nivol, C. The torYZ (yecK bisZ) operon encodes a third respiratory trimethylamine N-oxide reductase in Escherichia coli (2000), J. Bacteriol., 182, 5779-5786.
Organisms: Escherichia coli
Substrates and products: 4-methylmorpholine-N-oxide + (ferrocytochrome c)-subunit + H+ -> 4-methylmorpholine + (ferricytochrome c)-subunit + H2O; biotin sulfoxide + (ferrocytochrome c)-subunit -> ? + (ferrocytochrome c)-subunit; dimethylsulfoxide + (ferrocytochrome c)-subunit + 2 H+ -> dimethylsulfide + (ferricytochrome c)-subunit + H2O; tetramethylene sulfoxide + (ferrocytochrome c)-subunit + H+ -> ? + (ferricytochrome c)-subunit
Cofactors: cytochrome c
KM: 0.36 mM for biotin sulfoxide; 1.4 mM for 4-methylmorpholine N-oxide; 1.44 mM for Trimethylamine N-oxide; 3.37 mM for tetramethylene sulfoxide
Localisation: periplasm

Knäblein, J.; Dobbek, H.; Ehlert, S.; Schneider, F. Isolation, cloning, sequence analysis and X-ray structure of dimethyl sulfoxide/trimethylamine N-oxide reductase from Rhodobacter capsulatus (1997), Biol. Chem., 378, 293-302.
Organisms: Rhodobacter capsulatus
Natural substrates and products: trimethylamine N-oxide + (ferrocytochrome c)-subunit + H+ -> trimethylamine + (ferricytochrome c)-subunit + H2O (trimethylamine N-oxide reductase and dimethyl sulfoxide reductase are identical enzymes)
Substrates and products: dimethylsulfoxide + (ferrocytochrome c)-subunit + 2 H+ -> dimethylsulfide + (ferricytochrome c)-subunit + H2O; trimethylamine N-oxide + (ferrocytochrome c)-subunit + H+ -> trimethylamine + (ferricytochrome c)-subunit + H2O
Metals and ions: Molybdenum
Specific activity: 30 µmol/min/mg
Molecular weight: 85030 Da (calculated from amino acid sequence); 85030 Da (electrospray mass spectroscopy)
Crystal structure: hanging drop vapor diffusion method

Mejean, V.; Iobbi-Nivol, C.; Lepelletier, M.; Giordano, G.; Chippaux, M.; Pascal, M.C. TMAO anaerobic respiration in Escherichia coli: involvement of the tor operon (1994), Mol. Microbiol., 11, 1169-1179.
Organisms: Escherichia coli
Substrates and products: dimethylsulfoxide + (ferrocytochrome c)-subunit + 2 H+ -> dimethylsulfide + (ferricytochrome c)-subunit + H2O
Metals and ions: Molybdenum
Specific activity: 6.8 µmol/min/mg
Temperature optimum: 30 °C (assay at)

Hatzixanthis, K.; Richardson, D.J.; Sargent, F. Chaperones involved in assembly and export of N-oxide reductases (2005), Biochem. Soc. Trans., 33, 124-126.
Organisms: Escherichia coli, Shewanella massilia
Natural substrates and products: the enzyme binds to the trimethylamine oxide reductase TorA apoenzyme, EC 1.6.6.9, recognizing a signal peptide, and allows TorA to bind the essential molybdenum cofactor for transport from the periplasm across the cytoplasmic membrane, TorD is not involved in the transport itself, TorD has a regulatory and controlling function on TorA assembly [Escherichia coli]
Cofactors: molybdopterin guanine dinucleotide [Escherichia coli]
Metals and ions: Fe-S cluster [Escherichia coli]
Localisation: membrane [Escherichia coli]; soluble [Escherichia coli]
Subunits: monomer [Escherichia coli]; overexpressed enzyme forms monomers and dimers, a subunit contains 2 distinct domains separated by a short hinge region, dimerization by domain-swapping [Shewanella massilia]; trimer [Escherichia coli]
Cloning: expressed in Escherichia coli [Escherichia coli]; overexpression [Shewanella massilia]; overexpression as His-tagged protein [Escherichia coli]
Purification: HiTrap Q FF column chromatography [Escherichia coli]; recombinant His-tagged enzyme by nickel affinity and anion exchange chromatography [Escherichia coli]
Names used: enzyme belongs to the TorD-family chaperones [Escherichia coli, Shewanella massilia]; TMAO reductase [Escherichia coli]; TorD [Escherichia coli, Shewanella massilia]

Bordi, C.; Iobbi-Nivol, C.; Mejean, V.; Patte, J.C. Effects of ISSo2 insertions in structural and regulatory genes of the trimethylamine oxide reductase of Shewanella oneidensis (2003), J. Bacteriol., 185, 2042-2045.
Organisms: Shewanella oneidensis
Protein: gene torA encoded in the torECAD operon of the tor locus, wild-type strain MR1 ATCC 700550 and rifampicin-resistant derivative
Natural substrates and products: regulator TorR and sensor TorS, encoded by genes torR and torS in the same operon as torA, are required for the trimethylamine oxide respiration pathway; trimethylamine N-oxide + NADH -> NAD+ + trimethylamine + H2O (enzyme is highly specific for trimethylamine oxide as alternative terminal electron acceptor)
Substrates and products: trimethylamine N-oxide + NADH -> NAD+ + trimethylamine + H2O (enzyme is highly specific for trimethylamine oxide as electron acceptor; product: trimethylamine is volatile)
Cofactors: molybdenum cofactor
Variants: isolation of Shewanella oneidensis mutants, showing impaired trimethylamine oxide respiration due to mutations by ISSo2 insertions in gene torA, gene torR, and gene torS, the 2 latter encoding the regulator TorR and sensor TorS, overview
Names used: TMAO reductase; TorA; trimethylamine oxide reductase

Ilbert, M.; Mejean, V.; Giudici-Orticoni, M.T.; Samama, J.P.; Iobbi-Nivol, C. Involvement of a mate chaperone (TorD) in the maturation pathway of molybdoenzyme TorA (2003), J. Biol. Chem., 278, 28787-28792.
Organisms: Escherichia coli
Protein: TorD is a chaperone of TorA, EC 1.6.6.9
Natural substrates and products: TorD chaperone is a chaperone of trimethylamine oxide reductase, EC 1.6.6.9, addition of the chaperone activates the TorA apoenzyme up to 4fold, allowing its maturation, in absence or presence of the TorA molybdenum cofactor, TorD modifies the TorA apoenzyme conformation in absence of the cofactor, probably making the apoenzyme competent for cofactor binding, binding study
Subunits: x * 22500, recombinant enzyme, SDS-PAGE
Molecular weight: 22500 Da (x * 22500, recombinant enzyme, SDS-PAGE)
pH optimum: 7 (assay at)
Temperature optimum: 37 °C (assay at)
Cloning: expression in strain BL21(DE3) as His-tagged protein
Purification: recombinant His-tagged enzyme from strain BL21(DE3) to near homogeneity
Names used: TorD

Genest, O.; Ilbert, M.; Mejean, V.; Iobbi-Nivol, C. TorD, an essential chaperone for TorA molybdoenzyme maturation at high temperature (2005), J. Biol. Chem., 280, 15644-15648.
Organisms: Escherichia coli
Protein: wild-type strain LCB514, enzyme-deficient mutant strain LCB515
Natural substrates and products: TorD is an essentially required chaperone for cofactor binding and enzyme maturation of the trimethylamine oxide reductase TorA, EC 1.6.6.9, in absence of TorD at 42°C, the TorA is poorly maturated and almost completely degraded, at elevated temperatures above 37°C TorD prevents the missfolding of TorA apoenzyme before molybdenum cofactor binding, temperature-dependent effect
Metals and ions: Molybdenum
Activators (+): TorD (at 42°C and in the absence of TorD TorA is poorly matured and almost completely degraded)
Purification: HiTrap Chelating HP column chromatography
Names used: TorA; TorD; trimethylamine oxide reductase

Tranier, S.; Mortier-Barriere, I.; Ilbert, M.; Birck, C.; Iobbi-Nivol, C.; Mejean, V.; Samama, J.P. Characterization and multiple molecular forms of TorD from Shewanella massilia, the putative chaperone of the molybdoenzyme TorA (2002), Protein Sci., 11, 2148-2157.
Organisms: Shewanella massilia
Protein: TorD, cytoplasmic chaperone of trimethylamine reductase TorA, EC 1.6.6.9, encoded in the tor operon together with TorA and a pentahemic c-type cytochrome
Natural substrates and products: enzyme is probably required for acquisition of molybdenum cofactor and translocation of the trimethylamine reductase TorA, EC 1.6.6.9, monomeric and dimeric enzyme forms bind to Tor A, the dimeric form binds more efficiently
Cofactors: cytochrome c (pentahemic)
Localisation: cytoplasm
Subunits: dimer (2 * 24356, sedimentation equilibrium analysis, 2 * 27900, dimeric form, Guinier analysis); monomer (1 * 24100, monomeric form, small-angle X-ray scattering, 1 * 19500, monomeric form, Guinier analysis, 1 * 25000, monomeric form, non-denaturing PAGE, 1 * 24354-24356, mass spectrometry and sedimentation equilibrium analysis); enzyme forms multiple and stable oligomeric species, e.g. monomers, dimers, and trimers, analysis by ultracentrifugation, small-angle X-ray scattering, preliminary diffraction, and circular dichroism spectra, interconversion of the native oligomeric forms at pH 3.0
Molecular weight: 19500 Da (1 * 24100, monomeric form, small-angle X-ray scattering, 1 * 19500, monomeric form, Guinier analysis, 1 * 25000, monomeric form, non-denaturing PAGE, 1 * 24354-24356, mass spectrometry and sedimentation equilibrium analysis); 24100 Da (monomeric form, small-angle X-ray scattering); 24350-24360 Da (monomeric form, mass spectrometry and sedimentation equilibrium analysis); 24356 Da (2 * 24356, sedimentation equilibrium analysis, 2 * 27900, dimeric form, Guinier analysis); 25000 Da (1 * 24100, monomeric form, small-angle X-ray scattering, 1 * 19500, monomeric form, Guinier analysis, 1 * 25000, monomeric form, non-denaturing PAGE, 1 * 24354-24356, mass spectrometry and sedimentation equilibrium analysis); 27900 Da (2 * 24356, sedimentation equilibrium analysis, 2 * 27900, dimeric form, Guinier analysis); 47800 Da (dimeric form, small-angle X-ray scattering); 48710 Da (dimeric form, mass spectrometry and sedimentation equilibrium analysis)
Crystal structure: recombinant monomeric, dimeric, and trimeric forms, hanging drop vapour diffusion method, 4°C, 0.001 ml of 1.2 mg/ml protein in 20 mM Tris-HCl, pH 8.0, 220 mM NaCl, 10 mM DTT, mixed with equal volume of reservoir solution containing 1.6 M ammonium sulfate, 100 mM MES, pH 6.4, 4-6 days, cryoprotection by addition of 15% w/v ethylene glycerol to the reservoir solution, X-ray diffraction structure determination and analysis at 2.42 A resolution
Cloning: gene torD, DNA sequence determination and analysis, overexpression in Escherichia coli strain BL21(DE3) as His-tagged protein
Purification: recombinant His-tagged monomeric, dimeric, and trimeric forms from Escherichia coli strain BL21(DE3) to homogeneity by nickel affinity chromatography, and gel filtration for the the monomeric form
Names used: TorD

Genest, O.; Seduk, F.; Ilbert, M.; Mejean, V.; Iobbi-Nivol, C. Signal peptide protection by specific chaperone (2006), Biochem. Biophys. Res. Commun., 339, 991-995.
Organisms: Escherichia coli
Metals and ions: Molybdenum
Activators (+): TorA
Subunits: monomer (1 * 22582, MALDI-TOF MS)
Molecular weight: 22582 Da (1 * 22582, MALDI-TOF MS)
Cloning: expressed in Escherichia coli
Purification: HiTrap Chelating HP column chromatography
Names used: TMAO reductase; TorD

Hatzixanthis, K.; Clarke, T.A.; Oubrie, A.; Richardson, D.J.; Turner, R.J.; Sargent, F. Signal peptide-chaperone interactions on the twin-arginine protein transport pathway (2005), Proc. Natl. Acad. Sci. USA, 102, 8460-8465.
Organisms: Escherichia coli
Metals and ions: Molybdenum
Localisation: periplasm
Names used: TorA

Zhang, L.; Nelson, K.J.; Rajagopalan, K.V.; George, G.N. Structure of the molybdenum site of Escherichia coli trimethylamine N-oxide reductase (2008), Inorg. Chem., 47, 1074-1078.
Organisms: Escherichia coli
Reaction and mechanism: trimethylamine + 2 (ferricytochrome c)-subunit + H2O = trimethylamine N-oxide + 2 (ferrocytochrome c)-subunit + 2 H+ (molybdenum serves as electron donor within the enzyme, enzyme-MoIV + (CH3)3NdO + 2H+ = enzyme-MoVI + (CH3)3N + H2O)
Natural substrates and products: trimethylamine-N-oxide + enzyme-MoIV -> trimethylamine + enzyme-MoVI + H2O (anaerobic respiration)
Substrates and products: the TMAO reductase active site can exist in multiple forms, molecular modelling, overview
Cofactors: molybdopterin
Metals and ions: Molybdenum (involved in the catalytic mechanism, experimental data suggest that the active site of TMAO reductase with bound molybdenum can exist in three different forms); molybdopterin (in the molybdopterin molybdenum cofactor, Mo-S and Mo-O interactions, molecular structure modelling, overview)
Subunits: structure comparison and analysis, the TMAO reductase active site can exist in multiple forms, molecular modelling, overview
Names used: TMAO reductase; TMAO reductase (belongs to the DMSO reductase family of molybdenum enzymes); trimethylamine N-oxide reductase

Dunn, A.K.; Stabb, E.V. Genetic analysis of trimethylamine N-oxide reductases in the light organ symbiont Vibrio fischeri ES114 (2008), J. Bacteriol., 190, 5814-5823.
Organisms: Aliivibrio fischeri, Aliivibrio fischeri ES114, Euprymna scolopes
Protein: wild-type strain ES114, and mutant strains strains JB1, AMJ2, and KV1585 [Aliivibrio fischeri]; symbiotic bacterium associated with the light organ of the adult Hawaiian bobtail squid Euprymna scolopes, construction of different mutant strains lacking torECA, torYZ, or dmsABC gene activity, the strain lacking all three enzymes is designated as AKD806 [Aliivibrio fischeri ES114]; Hawaiian bobtail squid [Euprymna scolopes]
Natural substrates and products: trimethylamine-N-oxide + electron donor -> trimethylamine + oxidized electron donor + H2O (anaerobic respiration) [Aliivibrio fischeri ES114]
Source tissue: light organ [Euprymna scolopes]
Variants: construction of different mutant strains lacking torECA, torYZ, or dmsABC gene activity, the strain lacking all three enzymes is designated as AKD806, strain AKD806 has no symbiotic defect but under laboratory conditions shows reduced growth in the presence of trimethylamine-N-oxide with maximum cell densities similar to the wild type grown in the absence of trimethylamine-N-oxide [Aliivibrio fischeri ES114]; a Vibrio fischeri strain lacking TMAO reductase activity displays no discernible colonization defect over the first 48 h [Aliivibrio fischeri, Euprymna scolopes]
Cloning: GFP-tagged enzyme expression, the genome sequence of Vibrio fischeri reveals three putative TMAO reductase operons, transcriptional regulation, overview [Aliivibrio fischeri]; the torECA promoter, and to a lesser extent the torYZ and dmsABC promoters, are active during symbiotic colonization of juvenile Euprymna scolopes, transcriptional regulation, overview [Euprymna scolopes]
Names used: two other genes (torYZ and dmsABC) coding for enzymes with trimethylamine-N-oxide reductase function identified, but they are much less active than the torECA gene, experimental data suggest that torECA encodes the major TMAO reductase under laboratory culture conditions and that TorYZ and DmsABC do not significantly contribute to trimethylamine-N-oxide reduction [Aliivibrio fischeri ES114]; TMAO reductase [Aliivibrio fischeri, Aliivibrio fischeri ES114, Euprymna scolopes]; torECA gene product [Aliivibrio fischeri ES114]; trimethylamine N-oxide reductase [Aliivibrio fischeri, Euprymna scolopes]

Ansaldi, M.; Theraulaz, L.; Baraquet, C.; Panis, G.; Mejean, V. Aerobic TMAO respiration in Escherichia coli (2007), Mol. Microbiol., 66, 484-494.
Organisms: Escherichia coli
Protein: gene torA
Natural substrates and products: the enzyme performs trimethylamine oxide reduction during aerobiosis, in the absence of oxygen, Escherichia coli can use alternative exogenous electron acceptors, including trimethylamine oxide, to generate energy, regulation, overview
Substrates and products: the enzyme performs trimethylamine oxide reduction
Cofactors: cytochrome c
Activators (+): the enzyme is induced in the presence of trimethylamine oxide mainly during exponential phase
Cloning: gene torA, the torCAD operon encodes the Tor system induced in the presence of trimethylamine oxide mainly during exponential phase
Names used: TMAO reductase

Lemaire, O.N.; Honore, F.A.; Jourlin-Castelli, C.; Mejean, V.; Fons, M.; Iobbi-Nivol, C. Efficient respiration on TMAO requires TorD and TorE auxiliary proteins in Shewanella oneidensis (2016), Res. Microbiol., 167, 630-637 .
Organisms: Shewanella oneidensis
Protein: torA (Q8EHI9) (TorA terminal reductase)
Function: physiological function (trimethylamine oxide respiration is catalyzed by the TorECAD operon. TorD is the putative specific chaperone of terminal reductase TorA and TorC is c-type cytochrome. The absence of TorD drastically affects the stability of TorA, while the absence of TorE does not affect TorA stability or activity. TMAO reduction is affected in the TorE deletion mutant. Presence of TorE confers a selective advantage in competitive environments)
Names used: TorECAD

Boonhai, S.; Bootdee, K.; Saisorn, W.; Takkavatakarn, K.; Sitticharoenchai, P.; Tungsanga, S.; Tiranathanagul, K.; Leelahavanichkul, A. TMAO reductase, a biomarker for gut permeability defect induced inflammation, in mouse model of chronic kidney disease and dextran sulfate solution-induced mucositis (2021), Asian Pac. J. Allergy Immunol., FEHLT, 0000 .
Organisms: uncultured bacterium
Natural substrates and products: trimethylamine N-oxide + 2 (ferrocytochrome c)-subunit + 2 H+ -> trimethylamine + 2 (ferricytochrome c)-subunit + H2O
Expression: up-regulated (serum enzyme level is elevated in chronic kidney disease mice and patients with chronic kidney disease)
Molecular weight: 172000 Da (gel filtration)
Application: medicine (detection of the enzyme in blood is associated with gut leakage and systemic inflammation. The enzyme is a biomarker for chronic kidney disease vascular complications)
Names used: TMAO reductase

Kaufmann, P.; Duffus, B.R.; Mitrova, B.; Iobbi-Nivol, C.; Teutloff, C.; Nimtz, M.; Jaensch, L.; Wollenberger, U.; Leimkuehler, S. Modulating the molybdenum coordination sphere of Escherichia coli trimethylamine N-oxide reductase (2018), Biochemistry, 57, 1130-1143 .
Organisms: Escherichia coli
Natural substrates and products: trimethylamine N-oxide + 2 (ferrocytochrome c)-subunit + 2 H+ -> trimethylamine + 2 (ferricytochrome c)-subunit + H2O
Substrates and products: trimethylamine N-oxide + 2 (ferrocytochrome c)-subunit + 2 H+ -> trimethylamine + 2 (ferricytochrome c)-subunit + H2O; trimethylamine N-oxide + benzyl viologen + H+ -> trimethylamine + oxidized benzyl viologen + H2O
Cofactors: molybdopterin
Inhibitors (-): not influenced by iodoacetamide
Variants: S191C the mutant shows about 38% of wild type activity
Subunits: monomer
Purification: Ni-NTA column chromatography and Superdex 200 gel filtration
Names used: TMAO reductase; TorA

BRENDA reference 764748
Organisms: Vibrio fluvialis, Vibrio fluvialis ATCC33809, Vibrio fluvialis QY27
Substrates and products: trimethylamine N-oxide + oxidized benzyl viologen + 2 H+ -> trimethylamine + reduced benzyl viologen + H2O [Vibrio fluvialis, Vibrio fluvialis QY27, Vibrio fluvialis ATCC33809]
Function: physiological function (subunit TorA is essential for underpinning the improved pressure tolerance of Vibrio fluvialis) [Vibrio fluvialis]
Expression: up-regulated (the expression level and enzymatic activity of subunit TorA is up-regulated by elevated pressure (over 2fold at 30 MPa)) [Vibrio fluvialis]
Names used: TMAO reductase [Vibrio fluvialis]; TorA (subunit) [Vibrio fluvialis]